# YWHAQ
Organism: Homo sapiens

Complexes listed under this subunit:
- YWHAQ x2 [PDB; PDB:2btp, PDB:5iqp]
- YWHAQ x2, CIC x2 [PDB; PDB:6kzg, PDB:6kzh]
- WWTR1-YWHAQ complex: YWHAQ, WWTR1 [CORUM; PMID 21555462]
- 14-3-3q-SGK1-tau complex: SGK1, MAPT, YWHAQ [CORUM; PMID 15650334]
- YWHAQ-CALM1-CABIN1 complex: YWHAQ, P62158, CABIN1 [CORUM; PMID 15902271]
- YWHAQ x4, BAIAP2 x4 [PDB; PDB:6bqt, PDB:6bcr, PDB:6bd1, PDB:6bcy, PDB:6bd2]
- TEAD2-multiprotein complex: MPDZ, YWHAQ, YAP1, TEAD2, PATJ [Compleat; PMID 11358867]